Vitamin B12 metabolism in Methanosarcina acetivorans C2A
Subsystem of OptFlux repository model iVS941, a genome-scale metabolic model of Methanosarcina acetivorans C2A. It holds 1 reaction and 2 genes.
The model file names no subsystems; reactions are grouped by the subsystem or pathway that their identifiers have in BiGG, VMH, KEGG or MetaCyc, so a group may be only a fragment of its pathway.

1. threonine phosphate decarboxylase
   H + L Threonine O 3 phosphate -> D 1 Aminopropan 2 ol O phosphate + CO2  (cytosol)
   Genes: hisC [MA0118] or cobD [MA0942]

Genes: hisC, cobD